L-tryptophan biosynthesis in Neurospora crassa (strain ATCC 24698 / 74-OR23-1A / CBS 708.71 / DSM 1257 / FGSC 987)

Class: Amino-acid biosynthesis

Sub-pathway: L-tryptophan from chorismate
Step 1 of 5: Multifunctional tryptophan biosynthesis protein, gene trp-1, UniProt P00908, EC 4.1.3.27, 4.1.1.48, 5.3.1.24
  chorismate + L-glutamine = anthranilate + pyruvate + L-glutamate + H(+) [RHEA:21732]
  N-(5-phospho-beta-D-ribosyl)anthranilate = 1-(2-carboxyphenylamino)-1-deoxy-D-ribulose 5-phosphate [RHEA:21540]
  1-(2-carboxyphenylamino)-1-deoxy-D-ribulose 5-phosphate + H(+) = (1S,2R)-1-C-(indol-3-yl)glycerol 3-phosphate + CO2 + H2O [RHEA:23476]
Step 3 of 5: Multifunctional tryptophan biosynthesis protein, gene trp-1, UniProt P00908, EC 4.1.3.27, 4.1.1.48, 5.3.1.24
  chorismate + L-glutamine = anthranilate + pyruvate + L-glutamate + H(+) [RHEA:21732]
  N-(5-phospho-beta-D-ribosyl)anthranilate = 1-(2-carboxyphenylamino)-1-deoxy-D-ribulose 5-phosphate [RHEA:21540]
  1-(2-carboxyphenylamino)-1-deoxy-D-ribulose 5-phosphate + H(+) = (1S,2R)-1-C-(indol-3-yl)glycerol 3-phosphate + CO2 + H2O [RHEA:23476]
  Function: Trifunctional enzyme bearing the Gln amidotransferase (GATase) domain of anthranilate synthase, indole-glycerolphosphate synthase, and phosphoribosylanthranilate isomerase activities.
Step 4 of 5: Multifunctional tryptophan biosynthesis protein, gene trp-1, UniProt P00908, EC 4.1.3.27, 4.1.1.48, 5.3.1.24
  chorismate + L-glutamine = anthranilate + pyruvate + L-glutamate + H(+) [RHEA:21732]
  N-(5-phospho-beta-D-ribosyl)anthranilate = 1-(2-carboxyphenylamino)-1-deoxy-D-ribulose 5-phosphate [RHEA:21540]
  1-(2-carboxyphenylamino)-1-deoxy-D-ribulose 5-phosphate + H(+) = (1S,2R)-1-C-(indol-3-yl)glycerol 3-phosphate + CO2 + H2O [RHEA:23476]
Step 5 of 5: Tryptophan synthase, gene trp-3, UniProt P13228, EC 4.2.1.20
  (1S,2R)-1-C-(indol-3-yl)glycerol 3-phosphate + L-serine = D-glyceraldehyde 3-phosphate + L-tryptophan + H2O [RHEA:10532]
  Cofactors: pyridoxal 5'-phosphate
